SynGO synapse annotation of Pafah1b1
GO-CAM causal activity model. Organism: Mus musculus.
Rationale: Figure 2. "Electrophysiological characterization of hippocampal CA1 pyramidal neurons 30 to 40 days after Lis1 inactivation." - "Whole-cell and patch-clamp recordings of Lis1fl/+ and Lis1cko hippocampal slices (including CaMKIICre;Lis1fl/+ slices in Supplemental Figure S6) compared basic membrane properties, spontaneous synaptic events, and evoked responses and LTP in Schaffer collateral input to CA1. At postnatal day 16, before expression of CaMKII-driven Cre, all physiological properties were comparable in control and Lis1cko mice (Supplemental Figure S5). At postnatal day 60, CA1 pyramidal neurons from Lis1cko mice showed decreases in the frequencies of miniature (spike-independent) EPSCs and IPSCs, with miniature postsynaptic current amplitudes unchanged (Figure 2A-D). On the other hand, spontaneous-EPSCs and -IPSCs, which depend more on exocytotic neurotransmitter release, were decreased in both frequency and amplitude, with most of these deficits observed as early as postnatal day 30 (Supplemental Figure S6D-I). Taken together, these results are consistent with deficits in synaptic release from at least a subset of glutamatergic and GABAergic inputs to CA1 pyramidal neurons, but may also reflect abnormalities in the postsynaptic compartments of these synapses. " - "We examined synaptic responses evoked by stimulation of Schaffer collateral inputs to CA1 (Figure 2E), as well as LTP (Figure 2F, G) in this pathway. The paired pulse amplitude ratio for evoked EPSCs was not different between Lis1cko and control hippocampal slices (interstimulus interval range 20-200 ms) (Figure 2E), suggesting intact spike-dependent glutamate release in the CA3 inputs to CA1 pyramidal neurons in the Lis1cko hippocampus. Induction of long-term potentiation, using a classical pairing protocol 11, 12 (Figure 2F, G), revealed markedly diminished LTP in the Schaeffer collateral-CA1 circuit of Lis1cko mice, while input resistances of recorded neurons remained constant over time (Figure 2G, bottom). Taken together, the electrophysiological data indicate that a postjuvenile loss of LIS1 in CA1 projection neurons produces marked deficits in the fundamental components of synaptic transmission at these neurons, and a loss of plasticity in synaptic activity driven by the Schaffer collaterals.". Experimental description: - M&M: "Mice Mouse protocols were ..."

Annotated activities:
1. activity of Pafah1b1 [knockout, patch-clamp recording: PMID 29150182]
   part of: modulation of chemical synaptic transmission (occurs in Schaffer collateral - CA1 synapse) [PMID 29150182]

Gene products: Pafah1b1